MNXR175369: cis-2-enoyl-coenzyme A reductase

Reaction: ACYL-COA (MNXM491059) + NADP(+) (MNXM5) = CIS-D2-ENOYL-COA (MNXM499508) + NADPH (MNXM738702)
Not balanced or not checked.
EC numbers: 1.3.1.37 (cis-2-enoyl-CoA reductase (NADPH))

The same reaction in each source database:
- ModelSEED rxn19311 (cis-2-enoyl-coenzyme A reductase; CIS-2-ENOYL-COA-REDUCTASE-NADPH-RXN.c; NADPH-dependent cis-enoyl-CoA reductase; acyl-CoA:NADP+ cis-2-oxidoreductase; cis-2-enoyl-CoA reductase (NADPH); reductase, cis-2-enoyl coenzyme A): NADP + ACYL-COA = NADPH + H+ + CIS-D2-ENOYL-COA
